# putative resolvase
KEGG ortholog K07450

Functional classification
  KEGG Orthology (KO) > Not Included in Pathway or Brite > Unclassified: genetic information processing > Replication and repair

Genes in model organisms
  Mycobacterium tuberculosis H37Rv: Rv0921

Cross-references
  COG: COG2452
